Diagram summarizing the PI3K/Akt/mTOR axis signaling pathway leading to the nucleation and formation of the phagophore to initiate the autophagy-lysosomal pathway
Age-related Changes in the Proteostasis Network in the Brain of the Naked Mole-Rat: Implications Promoting Healthy Longevity. Judy C. Triplett, et al. Biochim Biophys Acta. ;1852(10 Pt A):2213-2224. PMC4845741, Figure 6
